MNXR162995: Taurohyocholic acid transport via sodium cotransport

Reaction: taurohyocholate (MNXM1094293) [side 1] + 2 Na(+) (MNXM27) [side 1] = taurohyocholate (MNXM1094293) [side 2] + 2 Na(+) (MNXM27) [side 2]
Mass and charge balanced. Transport between compartments.
Compounds:
- taurohyocholate (MNXM1094293; chebi:58874), C26H44NO7S, charge -1, SMILES C[C@H](CCC(=O)NCCS(=O)(=O)[O-])[C@H]1CC[C@H]2[C@@H]3[C@H](O)[C@H](O)[C@@H]4C[C@H](O)CC[C@]4(C)[C@H]3CC[C@]12C
- Na(+) (MNXM27; chebi:29101), Na, charge 1, SMILES [Na+]

The same reaction in each source database:
- BiGG THYOCHOLt2 (Taurohyocholic acid transport via sodium cotransport): 2 Sodium [cytosol] + Taurohyocholic acid; N-(3alpha,6alpha,7alpha-Trihydroxy-5beta-cholan-24-oyl)taurine [cytosol] = 2 Sodium [extracellular] + Taurohyocholic acid; N-(3alpha,6alpha,7alpha-Trihydroxy-5beta-cholan-24-oyl)taurine [extracellular]
- Rhea 72171: taurohyocholate(out) + 2 Na(+)(out) = taurohyocholate(in) + 2 Na(+)(in)
- VMH THYOCHOLt2: 2 Sodium [extracellular] + Taurohyocholic acid; N-(3alpha,6alpha,7alpha-Trihydroxy-5beta-cholan-24-oyl)taurine [extracellular] => 2 Sodium [cytosol] + Taurohyocholic acid; N-(3alpha,6alpha,7alpha-Trihydroxy-5beta-cholan-24-oyl)taurine [cytosol]
